Data on one enzyme class from the literature (BRENDA) (part 13 of 31)

Inhibitors (-) (continued):
- Mn2+ (inhibitory above 1 mM); Homo sapiens [Ayrapetov 2003]
- morin (inhibition of p56lck); Homo sapiens [Hollosy 2004]
- myricetin (inhibition of p56lck); Homo sapiens [Hollosy 2004]
- N,N-dimethyl-4-(5-methyl-2-((4-morpholinophenyl)amino)pyrimidin-4-yl)piperazine-1-carboxamide (100 nM, 63.4% inhibition. 28°C, pH not specified in the publication); Homo sapiens [Li 2020]
- N-(3,5-dimethoxyphenyl)-4-(1,3-thiazol-2-yl)pyrimidin-2-amine; Homo sapiens [Farmer 2008]
- N-(3,5-dimethylphenyl)-4-(1,3-thiazol-2-yl)pyrimidin-2-amine; Homo sapiens [Farmer 2008]
- N-(3,5-dimethylphenyl)-4-(4-methyl-1,3-thiazol-2-yl)pyrimidin-2-amine; Homo sapiens [Farmer 2008]
- N-(3,5-dimethylphenyl)-4-(5-methyl-1,3-thiazol-2-yl)pyrimidin-2-amine; Homo sapiens [Farmer 2008]
- N-(3-[2-[4-(2-acetamidoethoxy)anilino]quinazolin-6-yl]-4-methylphenyl)-3-(trifluoromethyl)benzamide; Homo sapiens [Hari 2013]
- N-(3-methylphenyl)-4-(1,3-thiazol-2-yl)pyrimidin-2-amine; Homo sapiens [Farmer 2008]
- N-(3-phenoxyphenyl)-4-(thiazol-2-yl)pyrimidin-2-amine; Homo sapiens [Farmer 2008]
- N-(4-acetylphenyl)-1-(5-methyl-2-((4-morpholinophenyl) amino)pyrimidin-4-yl)piperidine-4-carboxamide (100 nM, 74.3% inhibition. 28°C, pH not specified in the publication); Homo sapiens [Li 2020]
- N-(4-acetylphenyl)-3-((5-methyl-2-((4-morpholinophenyl) amino)pyrimidin-4-yl)amino)azetidine-1-carboxamide (100 nM, 8.1% inhibition. 28°C, pH not specified in the publication); Homo sapiens [Li 2020]
- N-(4-acetylphenyl)-3-((5-methyl-2-((4-morpholinophenyl) amino)pyrimidin-4-yl)amino)pyrrolidine-1-carboxamide (100 nM, 69.3% inhibition. 28°C, pH not specified in the publication); Homo sapiens [Li 2020]
- N-(4-acetylphenyl)-4-((5-methyl-2-((4-morpholinophenyl) amino)pyrimidin-4-yl)amino)piperidine-1-carboxamide (100 nM, 80.5% inhibition. 28°C, pH not specified in the publication); Homo sapiens [Li 2020]
- N-(4-acetylphenyl)-4-(2-((4-morpholinophenyl)amino)-5-(trifluoromethyl)pyr-imidin-4-yl)piperazine-1-carboxamide (100 nM, 74.6% inhibition. 28°C, pH not specified in the publication); Homo sapiens [Li 2020]
- N-(4-acetylphenyl)-4-(2-((4-morpholinophenyl)amino)-5-nitropyrimidin-4-yl)piperazine-1-carboxamide (100 nM, 68.4% inhibition. 28°C, pH not specified in the publication); Homo sapiens [Li 2020]
- N-(4-acetylphenyl)-4-(2-((4-morpholinophenyl)amino)-7-oxopteridin-8(7H)-yl)piperidine-1-carboxamide (100 nM, 2.3% inhibition. 28°C, pH not specified in the publication); Homo sapiens [Li 2020]
- N-(4-acetylphenyl)-4-(2-((4-morpholinophenyl)amino)quinazolin-4-yl)piperazine-1-carboxamide (100 nM, 3.2% inhibition. 28°C, pH not specified in the publication); Homo sapiens [Li 2020]
- N-(4-acetylphenyl)-4-(5-amino-2-((4-morpholinophenyl)amino) pyrimidin-4-yl)piperazine-1-carboxamide (100 nM, 22.8% inhibition. 28°C, pH not specified in the publication); Homo sapiens [Li 2020]
- N-(4-acetylphenyl)-4-(5-chloro-2-((4-morpholinophenyl)amino) pyrimidin-4-yl)piperazine-1-carboxamide (100 nM, 99.4% inhibition. 28°C, pH not specified in the publication); Homo sapiens [Li 2020]
- N-(4-acetylphenyl)-4-(5-fluoro-2-((4-morpholinophenyl)amino) pyrimidin-4-yl)piperazine-1-carboxamide (100 nM, 93.5% inhibition. 28°C, pH not specified in the publication); Homo sapiens [Li 2020]
- N-(4-acetylphenyl)-4-(5-methyl-2-((4-morpholinophenyl) amino)pyrimidin-4-yl)piperazine-1-sulfonamide (100 nM, 82.4 % inhibition. 28°C, pH not specified in the publication); Homo sapiens [Li 2020]
- N-(4-acetylphenyl)-4-(5-methyl-2-((4-morpholinophenyl)amino)pyrimidin-4-yl)piperazine-1-carboxamide (2.9 nM, 81.8% inhibition. 28°C, pH not specified in the publication); Homo sapiens [Li 2020]
- N-(4-acetylphenyl)-4-(6-methyl-2-((4-morpholinophenyl)amino)pyrimidin-4-yl)piperazine-1-carboxamide (100 nM, 15.6% inhibition. 28°C, pH not specified in the publication); Homo sapiens [Li 2020]
- N-(4-acetylphenyl)-4-[2-[4-(morpholin-4-yl)anilino]pyrimidin-4-yl]piperazine-1-carboxamide (27 nM, 86.7% inhibition. 28°C, pH not specified in the publication); Homo sapiens [Li 2020]
- N-(4-cyanophenyl)-1-(5-methyl-2-((4-morpholinophenyl) amino)pyrimidin-4-yl)piperidine-4-carboxamide (100 nM, 72.8% inhibition. 28°C, pH not specified in the publication); Homo sapiens [Li 2020]
- N-(4-cyanophenyl)-4-(2-((4-morpholinophenyl)amino)quinazolin-4-yl)piperazine-1-carboxamide (100 nM, 9.7% inhibition. 28°C, pH not specified in the publication); Homo sapiens [Li 2020]
- N-(4-cyanophenyl)-4-(5-methyl-2-((4-morpholinophenyl)amino)pyrimidin-4-yl)piperazine-1-carboxamide (100 nM, 88.5% inhibition. 28°C, pH not specified in the publication); Homo sapiens [Li 2020]
- N-(4-cyanophenyl)-4-(6-methyl-2-((4-morpholinophenyl)amino)pyrimidin-4-yl)piperazine-1-carboxamide (100 nM, 8.9% inhibition. 28°C, pH not specified in the publication); Homo sapiens [Li 2020]
- N-(4-methyl-3-[[3-(pyrimidin-4-yl)pyridin-2-yl]amino]phenyl)-3-(trifluoromethyl)benzamide; Homo sapiens [Hari 2013]
- N-(5-chloro-1,3-benzodioxol-4-yl)-6-methoxy-7-(3-piperidin-1-ylpropoxy)quinazolin-4-amine; Mammalia [Bardelle 2008]
- N-(5-chloro-1,3-benzodioxol-4-yl)-N'-(3,4,5-trimethoxyphenyl)-1,3,5-triazine-2,4-diamine; Mammalia [Bardelle 2008]
- N-(5-chloro-1,3-benzodioxol-4-yl)-N'-(3,4,5-trimethoxyphenyl)pyrimidine-4,6-diamine; Mammalia [Bardelle 2008]
- N-[3-([3-[4-(4-methoxyanilino)-1,3,5-triazin-2-yl]pyridin-2-yl]amino)-4-methylphenyl]-3-(trifluoromethyl)benzamide; Homo sapiens [Hari 2013]
- N-[3-[2-(cyclopropylamino)quinazolin-6-yl]-4-methylphenyl]-3-(trifluoromethyl)benzamide; Homo sapiens [Hari 2013]
- N-[3-methoxy-5-(trifluoromethyl)phenyl]-4-(1,3-thiazol-2-yl)pyrimidin-2-amine; Homo sapiens [Farmer 2008]
- N-[3-methoxy-5-(trifluoromethyl)phenyl]-4-(5-methyl-1,3-thiazol-2-yl)pyrimidin-2-amine; Homo sapiens [Farmer 2008]
- N-[3-methyl-5-(trifluoromethyl)phenyl]-4-(1,3-thiazol-2-yl)pyrimidin-2-amine; Homo sapiens [Farmer 2008]
- N-[4-(dimethylphosphoryl)phenyl]-9-[(E)-2-(1H-indazol-4-yl)ethenyl]-9H-purin-6-amine; Homo sapiens [Wang 2008]
- N-[4-(dimethylphosphoryl)phenyl]-9-[(E)-2-(1H-indol-4-yl)ethenyl]-9H-purin-6-amine; Homo sapiens [Wang 2008]
- N-[4-(dimethylphosphoryl)phenyl]-9-[(E)-2-(5-methyl-1H-indazol-4-yl)ethenyl]-9H-purin-6-amine; Homo sapiens [Wang 2008]
- N-[4-(dipropylphosphoryl)phenyl]-2-(1-methylethyl)-9-[(E)-2-phenylethenyl]-9H-purin-6-amine; Homo sapiens [Wang 2008]
- N-[4-(dipropylphosphoryl)phenyl]-2-(1-methylethyl)-9-[(Z)-2-phenylethenyl]-9H-purin-6-amine; Homo sapiens [Wang 2008]
- N-[4-[4-amino-1-(propan-2-yl)-1H-pyrazolo[3,4-d]pyrimidin-3-yl]phenyl]-N'-[3-(trifluoromethyl)phenyl]urea; Homo sapiens [Hari 2013]
- N-[4-methyl-3-([3-[2-(methylamino)pyrimidin-4-yl]pyridin-2-yl]amino)phenyl]-3-(trifluoromethyl)benzamide; Homo sapiens [Hari 2013]
- N-[4-methyl-3-([3-[6-(methylamino)pyrimidin-4-yl]pyridin-2-yl]amino)phenyl]-3-(trifluoromethyl)benzamide; Homo sapiens [Hari 2013]
- N-[5-(benzylsulfanyl)-1,3,4-thiadiazol-2-yl]-2-chlorobenzamide; Homo sapiens [Radi 2008]
- N-[5-(benzylsulfanyl)-1,3,4-thiadiazol-2-yl]-4-chlorobenzamide; Homo sapiens [Radi 2008]
- N-[5-[(3-chlorobenzyl)sulfanyl]-1,3,4-thiadiazol-2-yl]-4-fluorobenzamide; Homo sapiens [Radi 2008]
- N-[5-[(4-bromobenzyl)sulfanyl]-1,3,4-thiadiazol-2-yl]-2-chlorobenzamide; Homo sapiens [Radi 2008]
- N-[5-[(4-bromobenzyl)sulfanyl]-1,3,4-thiadiazol-2-yl]-4-chlorobenzamide; Homo sapiens [Radi 2008]
- N-[5-[(4-bromobenzyl)sulfanyl]-1,3,4-thiadiazol-2-yl]-4-fluorobenzamide; Homo sapiens [Radi 2008]
- N-tert-butyl-3-([5-methyl-2-[(4-piperazin-1-ylphenyl)amino]pyrimidin-4-yl]amino)benzenesulfonamide (TG101209); Homo sapiens [Wilks 2008]
- N-tert-butyl-3-[(5-methyl-2-[[4-(2-pyrrolidin-1-ylethoxy)phenyl]amino]pyrimidin-4-yl)amino]benzenesulfonamide (TG101348, JAK2-specific inhibitor); Homo sapiens [Wilks 2008]
- N4-(5-chloro-1,3-benzodioxol-4-yl)-N2-(2-chlorophenyl)pyrimidine-2,4-diamine; Mammalia [Bardelle 2008]
- N4-(5-chloro-1,3-benzodioxol-4-yl)-N2-(2-fluorophenyl)pyrimidine-2,4-diamine; Mammalia [Bardelle 2008]
- N4-(5-chloro-1,3-benzodioxol-4-yl)-N2-(2-methoxyphenyl)pyrimidine-2,4-diamine; Mammalia [Bardelle 2008]
- N4-(5-chloro-1,3-benzodioxol-4-yl)-N2-(2-methylphenyl)pyrimidine-2,4-diamine; Mammalia [Bardelle 2008]
- N4-(5-chloro-1,3-benzodioxol-4-yl)-N2-(2-morpholin-4-ylphenyl)pyrimidine-2,4-diamine; Mammalia [Bardelle 2008]
- N4-(5-chloro-1,3-benzodioxol-4-yl)-N2-(3,4,5-trimethoxyphenyl)pyrimidine-2,4-diamine; Mammalia [Bardelle 2008]
- N4-(5-chloro-1,3-benzodioxol-4-yl)-N2-(3-chlorophenyl)pyrimidine-2,4-diamine; Mammalia [Bardelle 2008]
- N4-(5-chloro-1,3-benzodioxol-4-yl)-N2-(3-fluorophenyl)pyrimidine-2,4-diamine; Mammalia [Bardelle 2008]
- N4-(5-chloro-1,3-benzodioxol-4-yl)-N2-(3-methoxyphenyl)pyrimidine-2,4-diamine; Mammalia [Bardelle 2008]
- N4-(5-chloro-1,3-benzodioxol-4-yl)-N2-(3-methylphenyl)pyrimidine-2,4-diamine; Mammalia [Bardelle 2008]
- N4-(5-chloro-1,3-benzodioxol-4-yl)-N2-(3-morpholin-4-ylphenyl)pyrimidine-2,4-diamine; Mammalia [Bardelle 2008]
- N4-(5-chloro-1,3-benzodioxol-4-yl)-N2-(4-chlorophenyl)pyrimidine-2,4-diamine; Mammalia [Bardelle 2008]
- N4-(5-chloro-1,3-benzodioxol-4-yl)-N2-(4-fluorophenyl)pyrimidine-2,4-diamine; Mammalia [Bardelle 2008]
- N4-(5-chloro-1,3-benzodioxol-4-yl)-N2-(4-methoxyphenyl)pyrimidine-2,4-diamine; Mammalia [Bardelle 2008]
- N4-(5-chloro-1,3-benzodioxol-4-yl)-N2-(4-methylphenyl)pyrimidine-2,4-diamine; Mammalia [Bardelle 2008]
- N4-(5-chloro-1,3-benzodioxol-4-yl)-N2-(4-morpholin-4-ylphenyl)pyrimidine-2,4-diamine; Mammalia [Bardelle 2008]
- N4-(5-chloro-1,3-benzodioxol-4-yl)-N2-[2-(methylsulfonyl)phenyl]pyrimidine-2,4-diamine; Mammalia [Bardelle 2008]
- N4-(5-chloro-1,3-benzodioxol-4-yl)-N2-[3-(methylsulfonyl)phenyl]pyrimidine-2,4-diamine; Mammalia [Bardelle 2008]
- N4-(5-chloro-1,3-benzodioxol-4-yl)-N2-[4-(methylsulfonyl)phenyl]pyrimidine-2,4-diamine; Mammalia [Bardelle 2008]
- N4-(5-chloro-1,3-benzodioxol-4-yl)-N2-phenylpyrimidine-2,4-diamine; Mammalia [Bardelle 2008]
- N6-Dimethylaminopurine (unspecific inhibitor of protein kinases); eukaryota [MacKintosh 1994]
- nevadensin (inhibition of p56lck); Homo sapiens [Hollosy 2004]
- nilotinib (about 70% residual activity at 0.02 mM); Monosiga brevicollis [Aleem 2015]
- nilotinib (potent ABL1 inhibitor); Homo sapiens, Mus musculus [Walz 2008]
- nilotinib response of enzymes with BCR-ABL kinase domain in in vivo study are similar for patients with different mutations, except for T315I, which is more resistant; Homo sapiens [Cortes 2007]
- NS-187 (a specific dual ABL-LYN inhibitor); Homo sapiens [Tauchi 2006]
- ON012380 (inhibits wild-type and mutant Abls, substrate-competitive, ATP-incompetitive); Homo sapiens [Tauchi 2006]
- p-fluorosulfonylbenzoyl 5'-adenosine (inactivates tyrosine protein kinase activity of p60src by reacting with lysine 295); Gallus gallus [Kamps 1984]
- paeciloquinone A (inhibition of p56lck and c-Src); Homo sapiens [Hollosy 2004]
- Paeciloquinone B (inhibition of p56lck and c-Src); Homo sapiens [Hollosy 2004]
- paeciloquinone C (inhibition of p56lck and c-Src); Homo sapiens [Hollosy 2004]
- paeciloquinone D (inhibition of p56lck and c-Src); Homo sapiens [Hollosy 2004]
- PAG protein (negative regulator); Homo sapiens [Lin 2008b]
- PC-005; Mus musculus [MacPartlin 2008]
- PCI-31523; Mus musculus [MacPartlin 2008]
- PD166326; Homo sapiens [Tauchi 2006, Wang 2008]
- PD173955; Homo sapiens [Tauchi 2006]
- PD180970; Homo sapiens [Tauchi 2006]
- peroxiredoxin 1 (inhibits ABL1 intracellularly); Homo sapiens, Mus musculus [Walz 2008]
- phosphoinositide (negative regulator); Homo sapiens [Lin 2008b]
- piceatannol; Mus musculus, Homo sapiens [Lee 2009a, Parsa 2008]
- piceatannol (Syk inhibitor in vitro and in vivo); Mus musculus [Gevrey 2005]
- piceatannol (Syk kinase inhibitor); Homo sapiens [Mahabeleshwar 2003b]
- piceatannol (inhibition of p56lck); Homo sapiens [Hollosy 2004]
- PIP2 (inhibits ABL1 intracellularly); Homo sapiens, Mus musculus [Walz 2008]
- PNU156804 (Jak3 inhibitor); Homo sapiens, Mus musculus [Ghoreschi 2009]
- PP1; Homo sapiens [Crosby 2003]
- PP1 (growth-inhibitory in vivo); Homo sapiens [Tauchi 2006]
- PP2; Homo sapiens, Rattus norvegicus [Gianni 2008, Ge 2015, Zhang 2014]
- protein tyrosine phosphatases (e.g. T-cell protein tyrosine phosphatase, catalytic inhibitor of SFKs dephosphorylating the autoactivation tyrosine residue of SFK which leads to inhibition of SFK); Homo sapiens [Chong 2005]
- purpurin (inhibition of p56lck and c-Src); Homo sapiens [Hollosy 2004]
- purvalanol (at 0.01 mM: 22% inhibition of CHK, 80% inhibition of LCK and CSK); Homo sapiens [Bain 2003]
- Pyk2-specific siRNA; Homo sapiens [Anand 2008]
- quercetin (inhibition of p56lck); Homo sapiens [Hollosy 2004]
- R112; Homo sapiens [Li 2009]
- R406; Homo sapiens [Li 2009]
- RACK1 (a non-catalytic inhibitor of SFKs, transient inhibition); Homo sapiens [Chong 2005]
- rebastinib (potent inhibitor of Abl); Homo sapiens [Hari 2013]
- resokaempferol (inhibition of p56lck); Homo sapiens [Hollosy 2004]
- resveratrol (inhibition of p56lck); Homo sapiens [Hollosy 2004]
- RNAi (knockdown of Btk results in decreased tumor necrosis factor-alpha); Homo sapiens [Palmer 2008]
- saracatinib (inhibitor of Src and Abl); Homo sapiens [Gelman 2014]
- SB1518 (Jak2 inhibitor); Homo sapiens, Mus musculus [Ghoreschi 2009, Walz 2008]
- shRNA; Mus musculus [MacPartlin 2008]
- siRNA; Mus musculus, Homo sapiens [Lee 2009a, Shimizu 2008, Semaan 2008, Jongstra-Bilen 2008, Gianni 2008]
- SKI-1; Homo sapiens [Zhang 2014]
- SKI-606; Homo sapiens, Mus musculus, Rattus norvegicus [Okutani 2006]
- SKI-606 (cytotoxic inhibitor of BCR-ABL); Homo sapiens [Tauchi 2006]
- sorafenib (about 30% residual activity at 0.02 mM); Monosiga brevicollis [Aleem 2015]
- Src kinase inhibitor-1 (i.e. SKI-1, a 4-anilinoquinazoline, moderate inhibition in vitro and vivo); Mus musculus [Meyn 2005]
- staurosporine (competitive versus ATP, noncompetitive versus S1 peptide); Homo sapiens [Dinh 2007]
- staurosporine (i.e. ST, inhibition of Syk and Lyn, IC50 for Syk is 0.008 mM); Homo sapiens [Merciris 2003]
- staurosporine (unspecific inhibitor of protein kinases); eukaryota [MacKintosh 1994]
- stilbene derivatives (inhibition of p56lck, overview); Homo sapiens [Hollosy 2004]
- SU-6656; Homo sapiens, Mus musculus, Rattus norvegicus [Okutani 2006]
- SU6656; Homo sapiens, Mus musculus [Sirvent 2007, Ikeda 2008, Williams 2009, Amanchy 2008, Chaturvedi 2008, Francis 2015]
- SU6656 (more specific for Yes kinase than for other SFKs); Mus musculus [Meyn 2005]
- syringetin (inhibition of p56lck); Homo sapiens [Hollosy 2004]
- T47 (57% inhibition of Syk at 0.1 mM); Homo sapiens [Merciris 2003]
- TG101209; Homo sapiens [Wilks 2008]
- TG101209 (Jak2 inhibitor); Homo sapiens, Mus musculus [Wang 2009, Walz 2008]
- TG101348 (JAK2-specific inhibitor); Homo sapiens [Wilks 2008]
- TG101348 (Jak2 inhibitor); Homo sapiens, Mus musculus [Ghoreschi 2009, Walz 2008]
- tyrophostin A25; Homo sapiens [Dinh 2007]
- tyrphostin 25 (p38 MAP kinase inhibitor SB203580 and protein tyrosine kinase inhibitor tyrphostin 25 combined can be used for inhibition of matrix metalloproteinase-9 expression, overview); Homo sapiens [Nguyen 2006]
- tyrphostin A23 (broad-spectrum PTK inhibitor, slight inhibition of Src); Homo sapiens [Du 2004]
- tyrphostin A23 (inhibits PTKs); Rattus norvegicus [Gao 2004]
- tyrphostin A25 (broad-spectrum PTK inhibitor, slight inhibition of Src); Homo sapiens [Du 2004]
- tyrphostin A9; Homo sapiens [Anand 2008]
- tyrphostin AG490 (Jak3 inhibitor); Homo sapiens, Mus musculus [Ghoreschi 2009]
- vanadate; eukaryota [Hunter 1995]
- VX-680 (about 5% residual activity at 0.02 mM); Monosiga brevicollis [Aleem 2015]
- WASP (a non-catalytic inhibitor of SFKs, e.g. c-Src, mechanism, transient inhibition); Homo sapiens [Chong 2005]
- WHI-P131 (Jak3 inhibitor); Homo sapiens, Mus musculus [Ghoreschi 2009]
- WHI-P154 (Jak3 inhibitor); Homo sapiens, Mus musculus [Ghoreschi 2009]
- Wortmannin; Homo sapiens [Mahabeleshwar 2003b]
- WP1066; Homo sapiens [Wilks 2008]
- XL019 (Exelixis); Homo sapiens, Mus musculus [Pesu 2008]
- XL019 (Jak2 inhibitor); Homo sapiens, Mus musculus [Walz 2008]
- YM193306; Homo sapiens [Li 2009]

Ki:
- substrate inhibition kinetics and analysis; Homo sapiens [Dinh 2007]
- 0.00000011 mM for N-(3-[2-[4-(2-acetamidoethoxy)anilino]quinazolin-6-yl]-4-methylphenyl)-3-(trifluoromethyl)benzamide (non-receptor tyrosine kinase Src, pH and temperature not specified in the publication); Homo sapiens [Hari 2013]
- 0.00000012 mM for N-[3-[2-(cyclopropylamino)quinazolin-6-yl]-4-methylphenyl]-3-(trifluoromethyl)benzamide (non-receptor tyrosine kinase Abl, pH and temperature not specified in the publication); Homo sapiens [Hari 2013]
- 0.00000013 mM for iclusig (non-receptor tyrosine kinase Abl, pH and temperature not specified in the publication); Homo sapiens [Hari 2013]
- 0.00000018 mM for N-(3-[2-[4-(2-acetamidoethoxy)anilino]quinazolin-6-yl]-4-methylphenyl)-3-(trifluoromethyl)benzamide (non-receptor tyrosine kinase Abl, pH and temperature not specified in the publication); Homo sapiens [Hari 2013]
- 0.00000022 mM for N-[4-[4-amino-1-(propan-2-yl)-1H-pyrazolo[3,4-d]pyrimidin-3-yl]phenyl]-N'-[3-(trifluoromethyl)phenyl]urea (non-receptor tyrosine kinase Abl, pH and temperature not specified in the publication); Homo sapiens [Hari 2013]
- 0.00000028 mM for N-(4-methyl-3-[[3-(pyrimidin-4-yl)pyridin-2-yl]amino]phenyl)-3-(trifluoromethyl)benzamide (non-receptor tyrosine kinase Abl, pH and temperature not specified in the publication); Homo sapiens [Hari 2013]
- 0.00000039 mM for N-[4-methyl-3-([3-[2-(methylamino)pyrimidin-4-yl]pyridin-2-yl]amino)phenyl]-3-(trifluoromethyl)benzamide (non-receptor tyrosine kinase Abl, pH and temperature not specified in the publication); Homo sapiens [Hari 2013]
- 0.00000042 mM for rebastinib (non-receptor tyrosine kinase Abl, pH and temperature not specified in the publication); Homo sapiens [Hari 2013]
- 0.0000005 mM for 4-methyl-3-[[3-(pyrimidin-4-yl)pyridin-2-yl]amino]-N-[3-(trifluoromethyl)phenyl]benzamide (non-receptor tyrosine kinase Abl, pH and temperature not specified in the publication); Homo sapiens [Hari 2013]
- 0.00000068 mM for N-[3-[2-(cyclopropylamino)quinazolin-6-yl]-4-methylphenyl]-3-(trifluoromethyl)benzamide (non-receptor tyrosine kinase Src, pH and temperature not specified in the publication); Homo sapiens [Hari 2013]
- 0.00000076 mM for N-[3-([3-[4-(4-methoxyanilino)-1,3,5-triazin-2-yl]pyridin-2-yl]amino)-4-methylphenyl]-3-(trifluoromethyl)benzamide (non-receptor tyrosine kinase Abl, pH and temperature not specified in the publication); Homo sapiens [Hari 2013]
- 0.00000081 mM for imatinib (non-receptor tyrosine kinase Abl, pH and temperature not specified in the publication); Homo sapiens [Hari 2013]
- 0.00000082 mM for N-[4-[4-amino-1-(propan-2-yl)-1H-pyrazolo[3,4-d]pyrimidin-3-yl]phenyl]-N'-[3-(trifluoromethyl)phenyl]urea (non-receptor tyrosine kinase Src, pH and temperature not specified in the publication); Homo sapiens [Hari 2013]
- 0.000001 mM for iclusig (non-receptor tyrosine kinase Src, pH and temperature not specified in the publication); Homo sapiens [Hari 2013]
- 0.0000016 mM for N-[3-([3-[4-(4-methoxyanilino)-1,3,5-triazin-2-yl]pyridin-2-yl]amino)-4-methylphenyl]-3-(trifluoromethyl)benzamide (non-receptor tyrosine kinase Src, pH and temperature not specified in the publication); Homo sapiens [Hari 2013]
- 0.0000028 mM for N-[4-methyl-3-([3-[6-(methylamino)pyrimidin-4-yl]pyridin-2-yl]amino)phenyl]-3-(trifluoromethyl)benzamide (non-receptor tyrosine kinase Abl, pH and temperature not specified in the publication); Homo sapiens [Hari 2013]
- 0.000004 mM for (2-[2-[(3,5-dimethylphenyl)amino]pyrimidin-4-yl]-1,3-thiazol-5-yl)methanol; Homo sapiens [Farmer 2008]
- 0.0000051 mM for rebastinib (non-receptor tyrosine kinase Src, pH and temperature not specified in the publication); Homo sapiens [Hari 2013]
- 0.000008 mM for N-(3,5-dimethylphenyl)-4-(1,3-thiazol-2-yl)pyrimidin-2-amine; Homo sapiens [Farmer 2008]
- 0.0000089 mM for N-(4-methyl-3-[[3-(pyrimidin-4-yl)pyridin-2-yl]amino]phenyl)-3-(trifluoromethyl)benzamide (non-receptor tyrosine kinase Src, pH and temperature not specified in the publication); Homo sapiens [Hari 2013]
- 0.000009 mM for 2-[2-[(3,5-dimethylphenyl)amino]pyrimidin-4-yl]-N-[(1S)-2-hydroxy-1-methylethyl]-4-methyl-1,3-thiazole-5-carboxamide; Homo sapiens [Farmer 2008]
- 0.00001 mM for (2-[2-[(3,5-dimethylphenyl)amino]pyrimidin-4-yl]-1,3-thiazol-4-yl)methanol; Homo sapiens [Farmer 2008]
- 0.00001 mM for [2-(2-[[3-methyl-5-(trifluoromethyl)phenyl]amino]pyrimidin-4-yl)-1,3-thiazol-4-yl]methanol; Homo sapiens [Farmer 2008]
- 0.000013 mM for imatinib; Homo sapiens [Radi 2008]
- 0.000014 mM for N-(3,5-dimethoxyphenyl)-4-(1,3-thiazol-2-yl)pyrimidin-2-amine; Homo sapiens [Farmer 2008]
- 0.000019 mM for N-[4-methyl-3-([3-[2-(methylamino)pyrimidin-4-yl]pyridin-2-yl]amino)phenyl]-3-(trifluoromethyl)benzamide (non-receptor tyrosine kinase Src, pH and temperature not specified in the publication); Homo sapiens [Hari 2013]
- 0.000022 mM for 2-[4-methyl-2-(2-[[3-methyl-5-(trifluoromethyl)phenyl]amino]pyrimidin-4-yl)-1,3-thiazol-5-yl]ethanol; Homo sapiens [Farmer 2008]
- 0.000023 mM for 4-methyl-3-[[3-(pyrimidin-4-yl)pyridin-2-yl]amino]-N-[3-(trifluoromethyl)phenyl]benzamide (non-receptor tyrosine kinase Src, pH and temperature not specified in the publication); Homo sapiens [Hari 2013]
- 0.000023 mM for N-(3,5-dimethylphenyl)-4-(5-methyl-1,3-thiazol-2-yl)pyrimidin-2-amine; Homo sapiens [Farmer 2008]
- 0.000023 mM for N-[3-methoxy-5-(trifluoromethyl)phenyl]-4-(5-methyl-1,3-thiazol-2-yl)pyrimidin-2-amine; Homo sapiens [Farmer 2008]
- 0.000026 mM for 3-[3-[[4-(1,3-thiazol-2-yl)pyrimidin-2-yl]amino]-5-(trifluoromethyl)phenoxy]propan-1-ol; Homo sapiens [Farmer 2008]
- 0.000028 mM for N-[3-methoxy-5-(trifluoromethyl)phenyl]-4-(1,3-thiazol-2-yl)pyrimidin-2-amine; Homo sapiens [Farmer 2008]
- 0.000032 mM for 2-(2-[2-[(3,5-dimethylphenyl)amino]pyrimidin-4-yl]-4-methyl-1,3-thiazol-5-yl)ethanol; Homo sapiens [Farmer 2008]
- 0.000033 mM for [2-(2-[[3-methoxy-5-(trifluoromethyl)phenyl]amino]pyrimidin-4-yl)-1,3-thiazol-4-yl]methanol; Homo sapiens [Farmer 2008]
- 0.000044 mM for 3-[[4-(1,3-thiazol-2-yl)pyrimidin-2-yl]amino]-5-(trifluoromethyl)phenol; Homo sapiens [Farmer 2008]
- 0.000044 mM for 4-fluoro-N-[5-[(4-fluorobenzyl)sulfanyl]-1,3,4-thiadiazol-2-yl]benzamide; Homo sapiens [Radi 2008]
- 0.000047 mM for N-[5-[(4-bromobenzyl)sulfanyl]-1,3,4-thiadiazol-2-yl]-4-chlorobenzamide; Homo sapiens [Radi 2008]
- 0.00005 mM for 3-([4-[4-(hydroxymethyl)-1,3-thiazol-2-yl]pyrimidin-2-yl]amino)-5-(trifluoromethyl)phenol; Homo sapiens [Farmer 2008]
- 0.000056 mM for N-(3,5-dimethylphenyl)-4-(4-methyl-1,3-thiazol-2-yl)pyrimidin-2-amine; Homo sapiens [Farmer 2008]
- 0.000064 mM for 4-chloro-N-[5-[(3-fluorobenzyl)sulfanyl]-1,3,4-thiadiazol-2-yl]benzamide; Homo sapiens [Radi 2008]
- 0.00007 mM for N-[5-(benzylsulfanyl)-1,3,4-thiadiazol-2-yl]-4-chlorobenzamide; Homo sapiens [Radi 2008]
- 0.000073 mM for 4-chloro-N-[5-[(3-chlorobenzyl)sulfanyl]-1,3,4-thiadiazol-2-yl]benzamide; Homo sapiens [Radi 2008]
- 0.000082 mM for N-(3-methylphenyl)-4-(1,3-thiazol-2-yl)pyrimidin-2-amine; Homo sapiens [Farmer 2008]
- 0.000083 mM for 2-chloro-N-[5-[(4-nitrobenzyl)sulfanyl]-1,3,4-thiadiazol-2-yl]benzamide; Homo sapiens [Radi 2008]
- 0.000089 mM for N-[5-[(4-bromobenzyl)sulfanyl]-1,3,4-thiadiazol-2-yl]-4-fluorobenzamide; Homo sapiens [Radi 2008]
- 0.000092 mM for 4-chloro-N-[5-[(4-nitrobenzyl)sulfanyl]-1,3,4-thiadiazol-2-yl]benzamide; Homo sapiens [Radi 2008]
- 0.000104 mM for 4-chloro-N-[5-[(4-fluorobenzyl)sulfanyl]-1,3,4-thiadiazol-2-yl]benzamide; Homo sapiens [Radi 2008]
- 0.00011 mM for N-[3-methyl-5-(trifluoromethyl)phenyl]-4-(1,3-thiazol-2-yl)pyrimidin-2-amine; Homo sapiens [Farmer 2008]
- 0.000165 mM for 4-chloro-N-[5-[(4-nitrobenzyl)sulfanyl]-1,3,4-thiadiazol-2-yl]benzamide; Homo sapiens [Radi 2008]
- 0.000167 mM for 4-fluoro-N-[5-[(3-fluorobenzyl)sulfanyl]-1,3,4-thiadiazol-2-yl]benzamide; Homo sapiens [Radi 2008]
- 0.000169 mM for 2-chloro-N-[5-[(3-chlorobenzyl)sulfanyl]-1,3,4-thiadiazol-2-yl]benzamide; Homo sapiens [Radi 2008]
- 0.00017 mM for 4-fluoro-N-[5-[(4-nitrobenzyl)sulfanyl]-1,3,4-thiadiazol-2-yl]benzamide; Homo sapiens [Radi 2008]
- 0.000189 mM for 4-chloro-N-[5-[(4-methoxybenzyl)sulfanyl]-1,3,4-thiadiazol-2-yl]benzamide; Homo sapiens [Radi 2008]
- 0.000195 mM for 4-chloro-N-[5-[(3-chlorobenzyl)sulfanyl]-1,3,4-thiadiazol-2-yl]benzamide; Homo sapiens [Radi 2008]
- 0.000195 mM for 4-fluoro-N-[5-[(4-methoxybenzyl)sulfanyl]-1,3,4-thiadiazol-2-yl]benzamide; Homo sapiens [Radi 2008]
- 0.000199 mM for 4-chloro-N-[5-[(4-methoxybenzyl)sulfanyl]-1,3,4-thiadiazol-2-yl]benzamide; Homo sapiens [Radi 2008]
- 0.0002 mM for 4-chloro-N-[5-[(4-fluorobenzyl)sulfanyl]-1,3,4-thiadiazol-2-yl]benzamide; Homo sapiens [Radi 2008]
- 0.00021 mM for 2-[2-[(3,5-dimethylphenyl)amino]pyrimidin-4-yl]-N-[(1R)-2-hydroxy-1-methylethyl]-4-methyl-1,3-thiazole-5-carboxamide; Homo sapiens [Farmer 2008]
- 0.00021 mM for 4-fluoro-N-[5-[(4-nitrobenzyl)sulfanyl]-1,3,4-thiadiazol-2-yl]benzamide; Homo sapiens [Radi 2008]
- 0.000217 mM for 4-chloro-N-[5-[(3-fluorobenzyl)sulfanyl]-1,3,4-thiadiazol-2-yl]benzamide; Homo sapiens [Radi 2008]
- 0.000217 mM for N-[5-[(4-bromobenzyl)sulfanyl]-1,3,4-thiadiazol-2-yl]-4-chlorobenzamide; Homo sapiens [Radi 2008]
- 0.000219 mM for 2-chloro-N-[5-[(4-nitrobenzyl)sulfanyl]-1,3,4-thiadiazol-2-yl]benzamide; Homo sapiens [Radi 2008]
- 0.000221 mM for N-[5-[(4-bromobenzyl)sulfanyl]-1,3,4-thiadiazol-2-yl]-4-fluorobenzamide; Homo sapiens [Radi 2008]
- 0.000225 mM for N-[5-[(4-bromobenzyl)sulfanyl]-1,3,4-thiadiazol-2-yl]-2-chlorobenzamide; Homo sapiens [Radi 2008]
- 0.000247 mM for N-[5-[(3-chlorobenzyl)sulfanyl]-1,3,4-thiadiazol-2-yl]-4-fluorobenzamide; Homo sapiens [Radi 2008]
- 0.000263 mM for 4-fluoro-N-[5-[(4-methoxybenzyl)sulfanyl]-1,3,4-thiadiazol-2-yl]benzamide; Homo sapiens [Radi 2008]
- 0.000272 mM for 2-chloro-N-[5-[(3-fluorobenzyl)sulfanyl]-1,3,4-thiadiazol-2-yl]benzamide; Homo sapiens [Radi 2008]
- 0.000272 mM for 2-chloro-N-[5-[(4-methoxybenzyl)sulfanyl]-1,3,4-thiadiazol-2-yl]benzamide; Homo sapiens [Radi 2008]

Enzyme: EC 2.7.10.2: non-specific protein-tyrosine kinase.

References:
[MacKintosh 1994] MacKintosh, C.; MacKintosh, R.W. Inhibitors of protein kinases and phosphatases (1994), Trends Biochem. Sci., 19, 444-448.
[Kamps 1984] Kamps, M.P.; Taylor, S.S.; Sefton, B.M. Direct evidence that oncogenic tyrosine kinases and cyclic AMP-dependent protein kinase have homologous ATP-binding sites (1984), Nature, 310, 589-592.
[Hunter 1995] Hunter, T. Protein kinases and phosphatases: the yin and yang of protein phosphorylation and signaling (1995), Cell, 80, 225-236.
[Bain 2003] Bain, J.; McLauchlan, H.; Elliott, M.; Cohen, P. The specificities of protein kinase inhibitors: an update (2003), Biochem. J., 371, 199-204.
[Chong 2005] Chong, Y.P.; Ia, K.K.; Mulhern, T.D.; Cheng, H.C. Endogenous and synthetic inhibitors of the Src-family protein tyrosine kinases (2005), Biochim. Biophys. Acta, 1754, 210-220.
[Gao 2004] Gao, Z.; Lau, C.P.; Wong, T.M.; Li, G.R. Protein tyrosine kinase-dependent modulation of voltage-dependent potassium channels by genistein in rat cardiac ventricular myocytes (2004), Cell. Signal., 16, 333-341.
[Hollosy 2004] Hollosy, F.; Keri, G. Plant-derived protein tyrosine kinase inhibitors as anticancer agents (2004), Curr. Med. Chem. Anticancer Agents, 4, 173-197.
[Crosby 2003] Crosby, D.; Poole, A.W. Physical and functional interaction between protein kinase C delta and Fyn tyrosine kinase in human platelets (2003), J. Biol. Chem., 278, 24533-24541.
[Mahabeleshwar 2003b] Mahabeleshwar, G.H.; Kundu, G.C. Syk, a protein-tyrosine kinase, suppresses the cell motility and nuclear factor kappa B-mediated secretion of urokinase type plasminogen activator by inhibiting the phosphatidylinositol 3'-kinase activity in breast cancer cells (2003), J. Biol. Chem., 278, 6209-6221.
[Du 2004] Du, X.L.; Gao, Z.; Lau, C.P.; Chiu, S.W.; Tse, H.F.; Baumgarten, C.M.; Li, G.R. Differential effects of tyrosine kinase inhibitors on volume-sensitive chloride current in human atrial myocytes: evidence for dual regulation by Src and EGFR kinases (2004), J. Gen. Physiol., 123, 427-439.
[Gevrey 2005] Gevrey, J.C.; Isaac, B.M.; Cox, D. Syk is required for monocyte/macrophage chemotaxis to CX3CL1 (Fractalkine) (2005), J. Immunol., 175, 3737-3745.
[Meyn 2005] Meyn, M.A., 3rd; Schreiner, S.J.; Dumitrescu, T.P.; Nau, G.J.; Smithgall, T.E. Src family kinase activity is required for murine embryonic stem cell growth and differentiation (2005), Mol. Pharmacol., 68, 1320-1330.
[Merciris 2003] Merciris, P.; Claussen, W.J.; Joiner, C.H.; Giraud, F. Regulation of K-Cl cotransport by Syk and Src protein tyrosine kinases in deoxygenated sickle cells (2003), Pflugers Arch., 446, 232-238.
[Ayrapetov 2003] Ayrapetov, M.K.; Lee, S.; Sun, G. Expression, purification, and biochemical characterization of Chk, a soluble protein tyrosine kinase (2003), Protein Expr. Purif., 29, 148-155.
[Okutani 2006] Okutani, D.; Lodyga, M.; Han, B.; Liu, M. Src protein tyrosine kinase family and acute inflammatory responses (2006), Am. J. Physiol. Lung Cell Mol. Physiol., 291, L129-L141.
[Cortes 2007] Cortes, J.; Jabbour, E.; Kantarjian, H.; Yin, C.C.; Shan, J.; Obrien, S.; Garcia-Manero, G.; Giles, F.; Breeden, M.; Reeves, N.; Wierda, W.G.; Jones, D. Dynamics of BCR-ABL kinase domain mutations in chronic myeloid leukemia after sequential treatment with multiple tyrosine kinase inhibitors (2007), Blood, 110, 4005-4011.
[Nguyen 2006] Nguyen, J.; Gogusev, J.; Knapnougel, P.; Bauvois, B. Protein tyrosine kinase and p38 MAP kinase pathways are involved in stimulation of matrix metalloproteinase-9 by TNF-alpha in human monocytes (2006), Immunol. Lett., 106, 34-41.
[Tauchi 2006] Tauchi, T.; Ohyashiki, K. The second generation of BCR-ABL tyrosine kinase inhibitors (2006), Int. J. Hematol., 83, 294-300.
[Dinh 2007] Dinh, M.; Grunberger, D.; Ho, H.; Tsing, S.Y.; Shaw, D.; Lee, S.; Barnett, J.; Hill, R.J.; Swinney, D.C.; Bradshaw, J.M. Activation mechanism and steady state kinetics of Brutons tyrosine kinase (2007), J. Biol. Chem., 282, 8768-8776.
[Sirvent 2007] Sirvent, A.; Boureux, A.; Simon, V.; Leroy, C.; Roche, S. The tyrosine kinase Abl is required for Src-transforming activity in mouse fibroblasts and human breast cancer cells (2007), Oncogene, 26, 7313-7323.
[Li 2009] Li, M.; Luraghi, P.; Amour, A.; Qian, X.D.; Carter, P.S.; Clark, C.J.; Deakin, A.; Denyer, J.; Hobbs, C.I.; Surby, M.; Patel, V.K.; Schaefer, E.M. Kinetic assay for characterization of spleen tyrosine kinase activity and inhibition with recombinant kinase and crude cell lysates (2009), Anal. Biochem., 384, 56-67.
[Radi 2008] Radi, M.; Crespan, E.; Botta, G.; Falchi, F.; Maga, G.; Manetti, F.; Corradi, V.; Mancini, M.; Santucci, M.A.; Schenone, S.; Botta, M. Discovery and SAR of 1,3,4-thiadiazole derivatives as potent Abl tyrosine kinase inhibitors and cytodifferentiating agents (2008), Bioorg. Med. Chem. Lett., 18, 1207-1211.
[Bardelle 2008] Bardelle, C.; Cross, D.; Davenport, S.; Kettle, J.G.; Ko, E.J.; Leach, A.G.; Mortlock, A.; Read, J.; Roberts, N.J.; Robins, P.; Williams, E.J. Inhibitors of the tyrosine kinase EphB4. Part 1: Structure-based design and optimization of a series of 2,4-bis-anilinopyrimidines (2008), Bioorg. Med. Chem. Lett., 18, 2776-2780.
[Wang 2008] Wang, Y.; Shakespeare, W.C.; Huang, W.S.; Sundaramoorthi, R.; Lentini, S.; Das, S.; Liu, S.; Banda, G.; Wen, D.; Zhu, X.; Xu, Q.; Keats, J.; Wang, F.; Wardwell, S.; Ning, Y.; Snodgrass, J.T.; Broudy, M.I.; Russian, K.; Dalgarno, D.; Clackson, T.; Sawyer, T.K. Novel N9-arenethenyl purines as potent dual Src/Abl tyrosine kinase inhibitors (2008), Bioorg. Med. Chem. Lett., 18, 4907-4912.
[Farmer 2008] Farmer, L.J.; Bemis, G.; Britt, S.D.; Cochran, J.; Connors, M.; Harrington, E.M.; Hoock, T.; Markland, W.; Nanthakumar, S.; Taslimi, P.; Haar, E.T.; Wang, J.; Zhaveri, D.; Salituro, F.G. Discovery and SAR of novel 4-thiazolyl-2-phenylaminopyrimidines as potent inhibitors of spleen tyrosine kinase (SYK) (2008), Bioorg. Med. Chem. Lett., 18, 6231-6235.
[Palmer 2008] Palmer, C.D.; Mutch, B.E.; Workman, S.; McDaid, J.P.; Horwood, N.J.; Foxwell, B.M. Bmx tyrosine kinase regulates TLR4-induced IL-6 production in human macrophages independently of p38 MAPK and NFkappaB activity (2008), Blood, 111, 1781-1788.
[Ikeda 2008] Ikeda, K.; Nakayama, Y.; Togashi, Y.; Obata, Y.; Kuga, T.; Kasahara, K.; Fukumoto, Y.; Yamaguchi, N. Nuclear localization of Lyn tyrosine kinase mediated by inhibition of its kinase activity (2008), Exp. Cell Res., 314, 3392-3404.
[Lee 2009a] Lee, Y.G.; Chain, B.M.; Cho, J.Y. Distinct role of spleen tyrosine kinase in the early phosphorylation of inhibitor of kappaBalpha via activation of the phosphoinositide-3-kinase and Akt pathways (2009), Int. J. Biochem. Cell Biol., 41, 811-821.
[Shimizu 2008] Shimizu, A.; Mammoto, A.; Italiano, J.E.; Pravda, E.; Dudley, A.C.; Ingber, D.E.; Klagsbrun, M. ABL2/ARG tyrosine kinase mediates SEMA3F-induced RhoA inactivation and cytoskeleton collapse in human glioma cells (2008), J. Biol. Chem., 283, 27230-27238.
[Williams 2009] Williams, N.K.; Lucet, I.S.; Klinken, S.P.; Ingley, E.; Rossjohn, J. Crystal structures of the Lyn protein tyrosine kinase domain in its apo- and inhibitor-bound state (2009), J. Biol. Chem., 284, 284-291.
[Semaan 2008] Semaan, N.; Alsaleh, G.; Gottenberg, J.E.; Wachsmann, D.; Sibilia, J. Etk/BMX, a Btk family tyrosine kinase, and Mal contribute to the cross-talk between MyD88 and FAK pathways (2008), J. Immunol., 180, 3485-3491.
[Anand 2008] Anand, A.R.; Cucchiarini, M.; Terwilliger, E.F.; Ganju, R.K. The tyrosine kinase Pyk2 mediates lipopolysaccharide-induced IL-8 expression in human endothelial cells (2008), J. Immunol., 180, 5636-5644.
[Jongstra-Bilen 2008] Jongstra-Bilen, J.; Puig Cano, A.; Hasija, M.; Xiao, H.; Smith, C.I.; Cybulsky, M.I. Dual functions of Brutons tyrosine kinase and Tec kinase during Fcgamma receptor-induced signaling and phagocytosis (2008), J. Immunol., 181, 288-298.
[Amanchy 2008] Amanchy, R.; Zhong, J.; Molina, H.; Chaerkady, R.; Iwahori, A.; Kalume, D.E.; Gr?nborg, M.; Joore, J.; Cope, L.; Pandey, A. Identification of c-Src tyrosine kinase substrates using mass spectrometry and peptide microarrays (2008), J. Proteome Res., 7, 3900-3910.
[MacPartlin 2008] MacPartlin, M.; Smith, A.M.; Druker, B.J.; Honigberg, L.A.; Deininger, M.W. Brutons tyrosine kinase is not essential for Bcr-Abl-mediated transformation of lymphoid or myeloid cells (2008), Leukemia, 22, 1354-1360.
[Gianni 2008] Gianni, D.; Bohl, B.; Courtneidge, S.A.; Bokoch, G.M. The involvement of the tyrosine kinase c-Src in the regulation of reactive oxygen species generation mediated by NADPH oxidase-1 (2008), Mol. Biol. Cell, 19, 2984-2994.
[Chaturvedi 2008] Chaturvedi, G.; Arai, K.; Terranova, P.F.; Roby, K.F. The Src tyrosine kinase pathway regulates thecal CYP17 expression and androstenedione secretion (2008), Mol. Cell. Biochem., 318, 191-200.
[Parsa 2008] Parsa, K.V.; Butchar, J.P.; Rajaram, M.V.; Cremer, T.J.; Tridandapani, S. The tyrosine kinase Syk promotes phagocytosis of Francisella through the activation of Erk (2008), Mol. Immunol., 45, 3012-3021.
[Lin 2008b] Lin, J.; Arlinghaus, R. Activated c-Abl tyrosine kinase in malignant solid tumors (2008), Oncogene, 27, 4385-4391.
[Wang 2009] Wang, Y.; Fiskus, W.; Chong, D.G.; Buckley, K.M.; Natarajan, K.; Rao, R.; Joshi, A.; Balusu, R.; Koul, S.; Chen, J.; Savoie, A.; Ustun, C.; Jillella, A.P.; Atadja, P.; Levine, R.L.; Bhalla, K.N. Cotreatment with panobinostat and JAK2 inhibitor TG101209 attenuates JAK2V617F levels and signaling and exerts synergistic cytotoxic effects against human myeloproliferative neoplastic cells (2009), Blood, 114, 5024-5033.
[Pesu 2008] Pesu, M.; Laurence, A.; Kishore, N.; Zwillich, S.H.; Chan, G.; O‘Shea, J.J. Therapeutic targeting of Janus kinases (2008), Immunol. Rev., 223, 132-142.
[Ghoreschi 2009] Ghoreschi, K.; Laurence, A.; OShea, J.J. Janus kinases in immune cell signaling (2009), Immunol. Rev., 228, 273-287.
[Walz 2008] Walz, C.; Cross, N.C.; Van Etten, R.A.; Reiter, A. Comparison of mutated ABL1 and JAK2 as oncogenes and drug targets in myeloproliferative disorders (2008), Leukemia, 22, 1320-1334.
[Wilks 2008] Wilks, A.F. The JAK kinases: not just another kinase drug discovery target (2008), Semin. Cell Dev. Biol., 19, 319-328.
[Hari 2013] Hari, S.B.; Perera, B.G.; Ranjitkar, P.; Seeliger, M.A.; Maly, D.J. Conformation-selective inhibitors reveal differences in the activation and phosphate-binding loops of the tyrosine kinases Abl and Src (2013), ACS Chem. Biol., 8, 2734-2743.
[Ge 2015] Ge, H.; Zhao, M.; Lee, S.; Xu, Z. Mitochondrial Src tyrosine kinase plays a role in the cardioprotective effect of ischemic preconditioning by modulating complex I activity and mitochondrial ROS generation (2015), Free Radic. Res., 49, 1210-1217.
[Gelman 2014] Gelman, I.H. Androgen receptor activation in castration-recurrent prostate cancer: the role of Src-family and Ack1 tyrosine kinases (2014), Int. J. Biol. Sci., 10, 620-626.
[Francis 2015] Francis, K.R.; Wei, L.; Yu, S.P. Src tyrosine kinases regulate neuronal differentiation of mouse embryonic stem cells via modulation of voltage-gated sodium channel activity (2015), Neurochem. Res., 40, 674-687.
[Aleem 2015] Aleem, S.U.; Craddock, B.P.; Miller, W.T. Constitutive activity in an ancestral form of Abl tyrosine kinase (2015), PLoS ONE, 10, e0131062.
[Zhang 2014] Zhang, X.; Simerly, C.; Hartnett, C.; Schatten, G.; Smithgall, T.E. Src-family tyrosine kinase activities are essential for differentiation of human embryonic stem cells (2014), Stem Cell Res., 13, 379-389.
[Li 2020] Li, Y.; Wang, P.; Chen, C.; Ye, T.; Han, Y.; Hou, Y.; Liu, Y.; Gong, P.; Qin, M.; Zhao, Y. Discovery and rational design of 2-aminopyrimidine-based derivatives targeting Janus kinase 2 (JAK2) and FMS-like tyrosine kinase 3 (FLT3) (2020), Bioorg. Chem., 104, 104361 .